Reaction: 1,4-Dihydroxy-2-naphthoate <=> 2-Carboxy-1,4-naphthoquinone
KEGG reaction R12254

Equation:
1,4-Dihydroxy-2-naphthoate <=> 2-Carboxy-1,4-naphthoquinone

Compounds:
1,4-Dihydroxy-2-naphthoate (C03657, C11H8O4)
2-Carboxy-1,4-naphthoquinone (C22039, C11H6O4)

Substrate-product pairs:
1,4-Dihydroxy-2-naphthoate / 2-Carboxy-1,4-naphthoquinone (RC01745)

Pathways:
Ubiquinone and other terpenoid-quinone biosynthesis (map00130)
Metabolic pathways (map01100)
Biosynthesis of secondary metabolites (map01110)
Biosynthesis of cofactors (map01240)

Modules:
Phylloquinone biosynthesis, chorismate (+ phytyl-PP) => phylloquinol (M00932)

Comment:
unclear reaction
